OLFML2B (Homo sapiens): relations recorded in Comparative Toxicogenomics Database
Pathway Commons computed the links between genes from records about chemicals. Many just mean that two genes share a chemical or a treatment in the cited papers.

OLFML2B is affected by (-)-epigallocatechin 3-gallate [PMID 22079256]; 2,2',4,4'-Tetrabromodiphenyl ether [PMID 19095052]; 2-palmitoylglycerol [PMID 37199045]; Aflatoxin B2 alpha [PMID 30157460]; CGP 52608 [PMID 28238834]; S-(1,2-dichlorovinyl)-L-cysteine [PMID 33725128]; aristolochic acid A [PMID 33212167]; azathioprine [PMID 19192274]; azoxystrobin [PMID 33512557]; benzo[a]pyrene [PMID 27901495, 30157460]; benzo[e]pyrene [PMID 30157460]; bis(2-ethylhexyl) phthalate [PMID 31163220]; bisphenol A [PMID 31601247]; cadmium atom [PMID 35301059, 37325564]; calcitriol [PMID 26485663]; deguelin [PMID 33512557]; diclofenac [PMID 19192274]; fenpyroximate [PMID 33512557]; fulvestrant [PMID 31601247]; methapyrilene [PMID 30157460]; nickel sulfate [PMID 22714537]; perfluorooctanoic acid [PMID 37738295]; picoxystrobin [PMID 33512557]; piroxicam [PMID 19192274]; potassium chromate [PMID 22079256].
OLFML2B is affected by prednisolone [PMID 19192274]; progesterone [PMID 20864642]; pyrimidifen [PMID 33512557]; sodium aurothiomalate [PMID 19192274]; sodium dichromate [PMID 17685462]; sulforaphane [PMID 31838189]; tebufenpyrad [PMID 33512557]; thifluzamide [PMID 33512557]; triclosan [PMID 30510588]; valproic acid [PMID 23179753, 24383497, 24935251, 25979313].
OLFML2B is in a complex with RORA.